Pathway: tRNA modification
Organism: Pectobacterium atrosepticum (strain SCRI 1043 / ATCC BAA-672) (Erwinia carotovora subsp. atroseptica)

Class: tRNA modification

Member: tRNA-cytidine(32) 2-sulfurtransferase, gene ttcA (ECA1995), UniProt Q6D5P6, EC 2.8.1.-
  cytidine(32) in tRNA + S-sulfanyl-L-cysteinyl-[cysteine desulfurase] + AH2 + ATP => 2-thiocytidine(32) in tRNA + L-cysteinyl-[cysteine desulfurase] + A + AMP + diphosphate + H(+) [RHEA:57048]
  Cofactors: Mg(2+), [4Fe-4S] cluster
  Location: Cytoplasm
  Function: Catalyzes the ATP-dependent 2-thiolation of cytidine in position 32 of tRNA, to form 2-thiocytidine (s(2)C32). The sulfur atoms are provided by the cysteine/cysteine desulfurase (IscS) system.
  Evidence for the pathway: by sequence model
Member: Sulfur carrier protein TusA, gene tusA (ECA4353), UniProt Q6CZ00
  Location: Cytoplasm
  Function: Sulfur carrier protein involved in sulfur trafficking in the cell. Part of a sulfur-relay system required for 2-thiolation during synthesis of 2-thiouridine of the modified wobble base 5-methylaminomethyl-2-thiouridine (mnm(5)s(2)U) in tRNA. Interacts with IscS and stimulates its cysteine desulfurase activity. Accepts an activated sulfur from IscS, which is then transferred to TusD, and thus determines the direction of sulfur flow from IscS to 2-thiouridine formation. Also appears to be involved in sulfur transfer for the biosynthesis of molybdopterin.
  Evidence for the pathway: by sequence model
